Reaction: Na(+) (MNXM27) [side 1] + L-glutamine (MNXM37) [side 1] = Na(+) (MNXM27) [side 2] + L-glutamine (MNXM37) [side 2]
Mass and charge balanced. Transport between compartments.
Compounds:
- Na(+) (MNXM27; chebi:29101), Na, charge 1, SMILES [Na+]
- L-glutamine (MNXM37; chebi:58359), C5H10N2O3, charge 0, SMILES NC(=O)CC[C@H]([NH3+])C(=O)[O-]

The same reaction in each source database:
- BiGG: L-Glutamine [cytosol] + Sodium [cytosol] = L-Glutamine [extracellular] + Sodium [extracellular]
- MetaCyc: L-glutamine [outside] + Na+ [outside] => L-glutamine [inside] + Na+ [inside]
- Rhea: L-glutamine(in) + Na(+)(in) = L-glutamine(out) + Na(+)(out)
- ModelSEED: L-Glutamine [outside] + Na+ [outside] = L-Glutamine [inside] + Na+ [inside]
- VMH: Sodium [extracellular] + L-glutamine [extracellular] => Sodium [cytosol] + L-glutamine [cytosol]
- VMH: Sodium [periplasm] + L-glutamine [periplasm] => L-glutamine [cytosol] + Sodium [cytosol]

Names: L-glutamine reversible transport via sodium symport; L-glutamine:Na+ symport; Na+ Glutamine symporter

Source identifiers: BiGG GLNt4, MetaCyc TRANS-RXN-1545, Rhea 68236, ModelSEED rxn05216, VMH GLNt4, VMH GLNt4pp
MetaNetX MNXR100261
